MNXR206531: reaction in the MetaNetX namespace

Reaction: 7alpha-hydroxy-3-oxo-4-cholestenoic acid anion (MNXM1560314) + H(+) (MNXM1) + NADPH (MNXM738702) = 3beta,7alpha-dihydroxy-5-cholestenoate (MNXM1560334) + NADP(+) (MNXM5)
Mass and charge balanced.
Compounds:
- 7alpha-hydroxy-3-oxo-4-cholestenoic acid anion (MNXM1560314; vmhM:CE2345), C27H41O4, charge -1, SMILES CC(CCC[C@H](C)[C@@H]1CC[C@@H]2C3[C@@H](CCC21C)C1(C)CCC(=O)C=C1C[C@@H]3O)C(=O)[O-]
- H(+) (MNXM1; mnx:PROTON), H, charge 1, SMILES [H+]
- NADPH (MNXM738702; chebi:57783), C21H26N7O17P3, charge -4, SMILES NC(=O)C1=CN([C@@H]2O[C@H](COP(=O)([O-])OP(=O)([O-])OC[C@H]3O[C@@H](N4C=NC5=C4N=CN=C5N)[C@H](OP(=O)([O-])[O-])[C@@H]3O)[C@@H](O)[C@H]2O)C=CC1
- 3beta,7alpha-dihydroxy-5-cholestenoate (MNXM1560334; vmhM:CE3038), C27H43O4, charge -1, SMILES CC(CCC[C@@H](C)[C@H]1CC[C@H]2C3[C@H](O)C=C4C[C@@H](O)CCC4(C)[C@H]3CCC12C)C(=O)[O-]
- NADP(+) (MNXM5; chebi:58349), C21H25N7O17P3, charge -3, SMILES NC(=O)C1=CC=C[N+]([C@@H]2O[C@H](COP(=O)([O-])OP(=O)([O-])OC[C@H]3O[C@@H](N4C=NC5=C4N=CN=C5N)[C@H](OP(=O)([O-])[O-])[C@@H]3O)[C@@H](O)[C@H]2O)=C1

The same reaction in each source database:
- VMH RE1829C: Nicotinamide adenine dinucleotide phosphate + 3beta,7alpha-dihydroxy-5-cholestenoate => h + Nicotinamide adenine dinucleotide phosphate - reduced + 7alpha-hydroxy-3-oxo-4-cholestenoic acid anion
- VMH RE1829M: Nicotinamide adenine dinucleotide phosphate + 3beta,7alpha-dihydroxy-5-cholestenoate => h + Nicotinamide adenine dinucleotide phosphate - reduced + 7alpha-hydroxy-3-oxo-4-cholestenoic acid anion
